Organism: Shewanella denitrificans (strain OS217 / ATCC BAA-1090 / DSM 15013)

Sub-pathway: L-valine from pyruvate
Step 3 of 4: Dihydroxy-acid dehydratase, gene ilvD (Sden_3412), UniProt Q12IN9, EC 4.2.1.9
  (2R)-2,3-dihydroxy-3-methylbutanoate => 3-methyl-2-oxobutanoate + H2O [RHEA:24809]
  (2R,3R)-2,3-dihydroxy-3-methylpentanoate => (S)-3-methyl-2-oxopentanoate + H2O [RHEA:27694]
  Cofactors: [2Fe-2S] cluster, Mg(2+)
  Function: Functions in the biosynthesis of branched-chain amino acids. Catalyzes the dehydration of (2R,3R)-2,3-dihydroxy-3-methylpentanoate (2,3-dihydroxy-3-methylvalerate) into 2-oxo-3-methylpentanoate (2-oxo-3-methylvalerate) and of (2R)-2,3-dihydroxy-3-methylbutanoate (2,3-dihydroxyisovalerate) into 2-oxo-3-methylbutanoate (2-oxoisovalerate), the penultimate precursor to L-isoleucine and L-valine, respectively.
  Evidence for the pathway: by sequence model

Pathway: L-valine biosynthesis (amino-acid biosynthesis) in Shewanella denitrificans (strain OS217 / ATCC BAA-1090 / DSM 15013).
